Pathway figure: Decorin induces autophagy in endothelial cells
Paper: Proteoglycans regulate autophagy via outside-in signaling: An emerging new concept. Maria A. Gubbiotti, et al. Matrix Biol. ;48:6-13. PMC4861305, F1
Possible Homo sapiens genes, matched automatically to the figure's text: DCN, MTOR, PEG3

Caption: Decorin induces autophagy in endothelial cells. (A) Graphical representation of the pathway by which decorin elicits the induction of canonical autophagy in endothelial cells. A more detailed explanation of the pathway is included in the text. (B) LC3-staining of aortic endothelial cells treated with 40 nM rapamycin, a well-documented autophagic inducer, and 200 nM decorin, a small, leucine-rich proteoglycan as compared to vehicle-treated cells. Note the similarity in LC3-localization in the rapamycin and decorin-treated cells (white arrows). Bar = 10 mm
